Relations of Homo sapiens TCAP in Comparative Toxicogenomics Database, through Pathway Commons
Gene-to-gene relations here were derived automatically, often by joining two papers through a shared chemical. They need not mean that one gene acts on the other.

TCAP has its expression controlled by PPARA [PMID 19710929].
TCAP is affected by 2-palmitoylglycerol [PMID 37199045]; Licochalcone B [PMID 33647349]; aristolochic acid A [PMID 33212167]; benzo[a]pyrene [PMID 27901495]; bis(2-ethylhexyl) phthalate [PMID 31163220]; cisplatin [PMID 27392435]; copper(II) sulfate [PMID 19549813]; doxorubicin [PMID 28940058, 29803840, 30031762]; etoposide [PMID 29397400]; pirinixic acid [PMID 19710929]; sunitinib [PMID 31533062]; testosterone enanthate [PMID 17440010]; triclosan [PMID 28940058, 30510588]; tris(2-butoxyethyl) phosphate [PMID 29024780]; urethane [PMID 28818685]; valproic acid [PMID 29154799].